MNXR197392: R07928

Reaction: Cyanidin 3-(6-p-caffeoyl)glucoside + CoA = (E)-caffeoyl-CoA + Cyanidin 3-O-glucoside
Mass and charge balanced.
EC numbers: 2.3.1.-; 2.3.1.215 (anthocyanidin 3-O-glucoside 6''-O-acyltransferase)

The same reaction in each source database:
- ModelSEED rxn07718 (R07928; anthocyanidin 3-glucoside acyltransferase; caffeoyl-CoA:cyanidin-3-O-glucoside 6''-O-acyltransferase): Caffeoyl-CoA + Cyanidin 3-O-glucoside = CoA + Cyanidin 3-(6-p-caffeoyl)glucoside
